profenofos
Mus musculus, Comparative Toxicogenomics Database, MeSH C024273

Profenofos results in decreased activity of protein:
- Ache, Nceh1 (PMID 16978018)
- Bche (PMID 9890196)
- Faah (PMID 11350214)

Interactions in context:
- [cypermethrin co-treated with Chlorpyrifos co-treated with profenofos] results in increased cleavage of CASP3 protein (PMID 21987380)

Effects on cell and tissue processes:
- [cypermethrin co-treated with Chlorpyrifos co-treated with profenofos] results in decreased hematopoietic stem cell proliferation, in Bone Marrow Cells (PMID 21987380)
- [cypermethrin co-treated with Chlorpyrifos co-treated with profenofos] results in decreased negative regulation of mitotic cell cycle, in Bone Marrow Cells (PMID 21987380)
- [cypermethrin co-treated with Chlorpyrifos co-treated with profenofos] results in increased stress-induced premature senescence, in Bone Marrow Cells (PMID 21987380)
